Caption: Cholesterol biosynthetic pathway. Cholesterol biosynthesis proceeds through either the Bloch pathway or the Kandutsch-Russell pathway. The side-chain double bond at C24 position is reduced by the 24-dehydrocholesterol reductase DHCR24. The substrate for this enzyme may vary in a tissue/cell type-specific manner. The total number of carbons in each sterol is shown on the left
Paper: Methods for Monitoring ABCA1-Dependent Sterol Release. Yoshio Yamauchi, et al. Methods Mol Biol. ;1583:257-273. PMC5548429, F1
Pathway figure: Cholesterol biosynthetic pathway
